Pathway figure: Pathway of hyphal formation
Paper: The regulation of hyphae growth in Candida albicans. Hui Chen, et al. Virulence. 2020;11(1):337-348. PMC7161696, Figure 9
Possible Homo sapiens genes, matched automatically to the figure's text: LIPE, SLA, HSP90AA1, OFD1, BUB1B, LMO1, CDC42, PDE1A, PDE1C, PDE1B, OCA2, SMARCA4, HIRA, NRG1

Caption: The pathway of hyphal formation. Different colored circles indicate different signaling pathways. The gray rectangles represent transcription factors. “?” represents that the mechanism is still uncleared here.
